inhbaa (ZFIN:ZDB-GENE-000210-21)
GO-CAM causal activity model. Organism: Danio rerio.

Annotated activities:
- inhbaa acts causally upstream of or within fin regeneration [PMID 17683938]